# SEA/GATOR complex protein SEA2/WDR24
KEGG ortholog K20408
Symbol: WDR24, SEA2

Pathways
mTOR signaling pathway (map04150)

Functional classification
KEGG Orthology (KO) > Brite Hierarchies > Protein families: genetic information processing > Membrane trafficking
Membrane trafficking > Autophagy > Other autophagy associated proteins > SEACAT/GATOR2 complex

Genes in model organisms
Homo sapiens (human): WDR24
Mus musculus (house mouse): Wdr24
Drosophila melanogaster (fruit fly): Wdr24
Caenorhabditis elegans (nematode): Y32H12A.8
Saccharomyces cerevisiae (budding yeast): RTC1
Rattus norvegicus (rat): Wdr24
Danio rerio (zebrafish): wdr24
Schizosaccharomyces pombe (fission yeast): sea2

References
Bar-Peled L et al. A Tumor suppressor complex with GAP activity for the Rag GTPases that signal amino acid sufficiency to mTORC1. Science 340:1100-6 (2013) doi:10.1126/science.1232044
